Bronchiolitis obliterans
Key event 1588, AOP-Wiki

Level of organisation: Individual
Upstream events: Fibroproliferative airway lesions

Part of:
- α-diketone-induced bronchiolitis obliterans (AOP 280, as adverse outcome)

How it works:
Bronchiolitis obliterans is a lung disease characterized by obstruction of the smallest airways of the lungs.
The cumulative exposure to DA correlated with the degree of airway obstruction and the incidence of BO (Kreiss et al. 2002).

How it is measured or detected:
Forced expiratory volume in 1 second (FEV1)
CT scan
Thoracoscopic lung biopsy showing histological and morphological changes (human, King et al. 2011)
Other typical symptoms include: dry cough, shortness of breath and wheezing.

References:
Kreiss et al. 2002 (first report of DA induced BO)
Kreiss 2014 (changes in the human lung after DA exposure)